Organism: Prochlorococcus marinus subsp. pastoris (strain CCMP1986 / NIES-2087 / MED4)

Sub-pathway: (S)-dihydroorotate from bicarbonate
Step 2 of 3: Aspartate carbamoyltransferase catalytic subunit, gene pyrB (PMM0233), UniProt Q7V355, EC 2.1.3.2
  carbamoyl phosphate + L-aspartate = N-carbamoyl-L-aspartate + phosphate + H(+) [RHEA:20013]
  Evidence for the pathway: by sequence model

Sub-pathway: UMP from orotate
Step 2 of 2: Orotidine 5'-phosphate decarboxylase, gene pyrF (PMM1328), UniProt Q7V0D8, EC 4.1.1.23
  orotidine 5'-phosphate + H(+) = UMP + CO2 [RHEA:11596]
  Evidence for the pathway: by sequence model

Pathway: UMP biosynthesis via de novo pathway (pyrimidine metabolism) in Prochlorococcus marinus subsp. pastoris (strain CCMP1986 / NIES-2087 / MED4).
